# C1a-C2a:*-*:C2c-C2y; C1b-C1y:O2b+*+*-*+C1y+C1y:C2b-C1y; C2b-C1y:*-C1y:C1b+C2c-C1x+C1c; C2b-C1y:*-C1y:C1b+C2c-C1x+C1z; C2b-C1y:*-C1z:C1b+C2c-C1y+C2y; C2c-C1c:*-*:C1a+C1a+C2b-C1a+C1a+C1y; C2c-C1z:*-C1y:C1a+C1b+C2b-C1a+C1x+C1y
KEGG reaction class RC02991 (atom-type changes at the reaction centre, the different atoms and the matched atoms)

[Substrate-product pairs]
trans,trans-Farnesyl diphosphate / beta-Copaene

[Reactions]
trans,trans-Farnesyl diphosphate <=> beta-Copaene + Diphosphate (R10006)
